tetrahydropteridine recycling

Organisms with evidence: Homo sapiens, Escherichia coli str. K-12 substr. MG1655
Source: MetaCyc

Reactions in order:
1. a 4a-hydroxytetrahydropteridine => a 6,7-dihydropteridine + H2O (EC 4.2.1.96; RXN-14206; spontaneous)
   enzyme: pterin-4-alpha-carbinolamine dehydratase [Homo sapiens], encoded by PCBD2 (Q9H0N5)
   enzyme: pterin-4α-carbinolamine dehydratase [Homo sapiens], encoded by PCBD1 (P61457); located in cytoplasm, nucleus
2. a 6,7-dihydropteridine + NAD(P)H + H+ => a 5,6,7,8-tetrahydropteridine + NAD(P)+ (EC 1.5.1.34; 1.5.1.34-RXN)
   enzyme: dihydropteridine reductase [Escherichia coli], encoded by nfsB (b0578); cofactors: FAD; inhibited by methotrexate (competitive); located in cytosol
   enzyme: dihydropteridine reductase [Escherichia coli], encoded by hmp (b2552); cofactors: protoheme, FAD; located in periplasm (sensu Gram-negative Bacteria), cytosol
   enzyme: 6,7-dihydropteridine reductase [Homo sapiens], encoded by QDPR (P09417)

Genes (5): PCBD2, PCBD1, nfsB, hmp, QDPR

Identifier: PWY-8099
Pathway class: Carrier Biosynthesis
Expected taxonomic range: Fungi; Mammalia; Bacteria
